tryptanthrine
Homo sapiens, Comparative Toxicogenomics Database, MeSH C046243

Tryptanthrine results in decreased expression of protein:
- CCND1, CCND3, CDK4, CDK6, MYCN (PMID 23500671)
- CCNA1, CCNB1, CDK2 (PMID 26341616)
- ABCB1 (PMID 17482571)

Tryptanthrine results in decreased expression of mRNA:
- CCNA1, CCNB1, CDK2 (PMID 26341616)
- ABCB1 (PMID 17482571)
- MYCN (PMID 23500671)

Tryptanthrine results in increased expression of mRNA:
- CALCA, GAP43, MAPT, SST (PMID 23500671)

Tryptanthrine results in decreased phosphorylation of protein:
- AKT1, PTK2 (PMID 26341616)

Tryptanthrine results in increased expression of protein:
- MAP2, NEFH (PMID 23500671)

Tryptanthrine binds to promoter:
- ABCB1 (PMID 17482571)

Interactions in context:
- tryptanthrine inhibits the reaction [[IL17A protein co-treated with TNF protein] results in increased expression of CCL20 mRNA] (PMID 32173427)
- tryptanthrine inhibits the reaction [[IL17A protein co-treated with TNF protein] results in increased expression of CXCL8 mRNA] (PMID 32173427)
- tryptanthrine inhibits the reaction [[IL17A protein co-treated with TNF protein] results in increased expression of IL1B mRNA] (PMID 32173427)
- tryptanthrine inhibits the reaction [[IL17A protein co-treated with TNF protein] results in increased expression of IL6 mRNA] (PMID 32173427)
- tryptanthrine inhibits the reaction [[IL17A protein co-treated with TNF protein] results in increased expression of S100A9 mRNA] (PMID 32173427)
- tryptanthrine inhibits the reaction [[IL17A protein co-treated with TNF protein] results in increased expression of TNF mRNA] (PMID 32173427)
- tryptanthrine inhibits the reaction [RORC protein results in increased expression of IL17A mRNA] (PMID 32173427)
- tryptanthrine inhibits the reaction [RORC protein results in increased expression of IL17F mRNA] (PMID 32173427)
- tryptanthrine inhibits the reaction [RORC protein results in increased expression of IL22 mRNA] (PMID 32173427)
- tryptanthrine results in decreased expression of and results in increased degradation of TP53 protein (PMID 17482571)

Effects on cell and tissue processes:
- tryptanthrine results in decreased cell population proliferation, in Human Umbilical Vein Endothelial Cells, Cells, Cultured (PMID 26341616)
- tryptanthrine results in decreased endothelial tube formation, in Human Umbilical Vein Endothelial Cells, Cells, Cultured (PMID 26341616)
- tryptanthrine results in increased negative regulation of blood vessel endothelial cell migration, in Human Umbilical Vein Endothelial Cells, Cells, Cultured (PMID 26341616)
- tryptanthrine results in increased negative regulation of cell population proliferation, in Skin, Keratinocytes, Cells, Cultured (PMID 32173427)
- tryptanthrine results in increased negative regulation of cell population proliferation, in Endothelial Cells, Cell Line (PMID 32173427)
- [tryptanthrine results in increased negative regulation of cytokine production involved in inflammatory response] which results in increased negative regulation of T-helper 17 type immune response, in Th17 Cells, Jurkat Cells (PMID 32173427)
- tryptanthrine results in increased negative regulation of mitotic cell cycle, in Human Umbilical Vein Endothelial Cells, Cells, Cultured (PMID 26341616)
